Kinase or kinase group: CaM-KK alpha
Species: Rattus norvegicus
Database: Phospho.ELM

Substrates and sites (1):
- Camk4 (calcium/calmodulin-dependent protein kinase IV): T196 KIVEHQVLMKTVCGTPGYCAP; T200 HQVLMKTVCGTPGYCAPEILR; PMID 15262966, 9163534, 7615569
